Relations of Homo sapiens NPIPA1 in Comparative Toxicogenomics Database, through Pathway Commons
This database curates links between chemicals and genes. Its gene-to-gene pairs are inferred by rule, often only because both genes are linked to the same chemical, so the cited papers may not show a direct effect.

NPIPA1 has its expression controlled by INS [PMID 28628672].
NPIPA1 is affected by 3-isobutyl-1-methyl-7H-xanthine [PMID 28628672]; 4,4'-sulfonyldiphenol [PMID 28628672]; Lactic Acid [PMID 30851411]; all-trans-retinoic acid [PMID 15498508, 33167477]; aristolochic acid A [PMID 33212167]; bis(2-ethylhexyl) phthalate [PMID 28412506]; bisphenol A [PMID 28628672]; bisphenol F [PMID 28628672]; butan-1-ol [PMID 29432896]; cadmium atom [PMID 24376830]; chromium(6+) [PMID 30690063]; cisplatin [PMID 21858171]; copper(II) sulfate [PMID 19549813]; crocidolite asbestos [PMID 29523930]; crotonaldehyde [PMID 20471460]; dexamethasone [PMID 28628672]; dicrotophos [PMID 28302478]; doxorubicin [PMID 29803840]; ethanol [PMID 29432896]; genistein [PMID 16705744]; indometacin [PMID 28628672]; lead(0) [PMID 22313790]; leflunomide [PMID 28988120]; methyl methanesulfonate [PMID 23649840]; paracetamol [PMID 29067470].
NPIPA1 is affected by piroxicam [PMID 21858171]; tamibarotene [PMID 15498508].